EC 1.1.1.289: sorbose reductase (BRENDA)
Reaction: D-glucitol + NADP+ = L-sorbose + NADPH + H+
Class: Oxidoreductases > Acting on the CH-OH group of donors > With NAD+ or NADP+ as acceptor
Synonyms: FAD-dependent D-sorbitol dehydrogenase, flavin adenine dinucleotide-dependent D-sorbitol dehydrogenase, L-sorbose reductase, NADPH-dependent L-sorbose reductase, NADPH-dependent sorbose reductase, NADPH-SR, SboA, SLDH, SOU1
KEGG pathways: Fructose and mannose metabolism; Pentose and glucuronate interconversions
MetaCyc pathways: D-xylose degradation II

Protein in Gluconobacter oxydans: studied in [Sugisawa 1991, Adachi 1999, Shinjoh 2002]
Substrates and products in Gluconobacter oxydans: 5-keto-D-fructose + NADPH <=> ? + NADP+ (86.8% of the rate with L-sorbose) [Sugisawa 1991]; D-fructose + NADPH -> D-mannitol + NADP+ [Sugisawa 1991]; D-mannitol + NADP+ <=> L-fructose + NADPH + H+ (134% of the rate with L-sorbose) [Sugisawa 1991]; D-sorbitol + NADP+ <=> L-sorbose + NADPH + H+ (134% of the rate with L-sorbose) [Sugisawa 1991]; erythritol + NADP+ <=> ? + NADPH (65.3% of the rate with L-sorbose) [Sugisawa 1991]; L-fructose + NADPH <=> D-mannitol + NADP+ (142% of the rate with L-sorbose) [Sugisawa 1991]; L-sorbose + NADPH + H+ <=> D-sorbitol + NADP+ [Sugisawa 1991, Adachi 1999]; ribulose + NADPH <=> ? + NADP+ (2.4% of the rate with L-sorbose) [Sugisawa 1991]; tagatose + NADPH <=> ? + NADP+ (0.8% of the rate with L-sorbose) [Sugisawa 1991]; xylulose + NADPH <=> ? + NADP+ (25.7% of the rate with L-sorbose) [Sugisawa 1991]; D-sorbitol + NADP+ <=> L-sorbose + NADPH + H+ [Adachi 1999]; highly specific for D-sorbitol and L-sorbose. Reaction rate in L-sorbose reduction highly predominates over L-sorbitol oxidation over a wide pH range [Adachi 1999]
Cofactors in Gluconobacter oxydans: NADP+ [Sugisawa 1991, Adachi 1999]; NADPH [Sugisawa 1991, Adachi 1999, Shinjoh 2002]; no cofactor: NAD+, NADH [Adachi 1999]
Inhibitors (-) in Gluconobacter oxydans: not inhibitory: sodium fluoroacetate, sodium fluoride, KCN, monoiodoacetate [Sugisawa 1991]; N-ethylmaleimide (0.97 mM, 81% residual activity) [Sugisawa 1991]; Na2HAsO4 (0.97 mM, 90% residual activity) [Sugisawa 1991]; p-chloromercuribenzoate (0.19 mM, 43% residual activity) [Sugisawa 1991]; Quinine (0.49 mM, complete loss of activity) [Sugisawa 1991]; Sodium azide (0.97 mM, 90% residual activity) [Sugisawa 1991]
KM in Gluconobacter oxydans: 0.111 mM for NADPH (pH 7.0, 25°C) [Sugisawa 1991]; 7.3 mM for D-mannitol (pH 10.0, 25°C) [Sugisawa 1991]; 160 mM for D-fructose (pH 7.0, 25°C) [Sugisawa 1991]; 167 mM for D-sorbitol (pH 10.0, 25°C) [Sugisawa 1991]; 328 mM for L-sorbose (pH 7.0, 25°C) [Sugisawa 1991]; 0.032 mM for NADPH (pH 6.0, 25°C) [Adachi 1999]; 35 mM for L-sorbose (pH 6.0, 25°C) [Adachi 1999]
Specific activity in Gluconobacter oxydans: 77 µmol/min/mg (pH 6.0, 25°C, substrate L-sorbose) [Adachi 1999]
Localisation in Gluconobacter oxydans: cytosol [Sugisawa 1991, Adachi 1999]
Variants in Gluconobacter oxydans: gene disruption mutant, no enzymic activity, no assimilation of once-produced L-sorbose [Shinjoh 2002]
Subunits in Gluconobacter oxydans: monomer (1 * 60000, SDS-PAGE) [Sugisawa 1991]; dimer (2 * 30000, SDS-PAGE) [Adachi 1999]
Molecular weight in Gluconobacter oxydans: 58000 Da (gel filtration) [Sugisawa 1991]; 60000 Da (1 * 60000, SDS-PAGE) [Sugisawa 1991]; 30000 Da (2 * 30000, SDS-PAGE) [Adachi 1999]; 60000 Da (gel filtration) [Adachi 1999]
pH optimum in Gluconobacter oxydans: 7 (reduction of L-sorbose) [Sugisawa 1991]; 10-10.5 (oxidation of D-sorbitol) [Sugisawa 1991]; 6 (reduction of L-sorbose) [Adachi 1999]; 8 (oxidation of D-sorbitol) [Adachi 1999]
pH range in Gluconobacter oxydans: 5-7 (reduction of L-sorbose) [Adachi 1999]; 7-9 (oxidation of D-sorbitol) [Adachi 1999]
Temperature optimum in Gluconobacter oxydans: 30 °C [Sugisawa 1991]
pH stability in Gluconobacter oxydans: 6.5-7.5 (30°C, stable for 30 min) [Sugisawa 1991]
Thermal stability in Gluconobacter oxydans: 30 °C (pH 6.5-7.5, 30 min, stable) [Sugisawa 1991]; 55 °C (stable up to, for 10 min) [Sugisawa 1991]
Storage in Gluconobacter oxydans: -20°C, 0.01 M potassium buffer, pH 7.0, stable for at least one month [Sugisawa 1991]
Names used in Gluconobacter oxydans: L-sorbose reductase [Adachi 1999]

Protein in Candida albicans: recombinant enzyme with FLAG-tag [Greenberg 2005]; studied in [Cai 2012]; SOU1 (P87219) [Cai 2015]
Natural substrates and products in Candida albicans: D-sorbitol + NADP+ <=> L-sorbose + NADPH + H+ [Cai 2012]
Substrates and products in Candida albicans: D-fructose + NADPH -> D-mannitol + NADP+ (less effective than reaction with L-sorbose) [Greenberg 2005]; D-sorbitol + NADP+ -> L-sorbose + NADPH + H+ (low efficiency) [Greenberg 2005]; L-sorbose + NADPH + H+ -> L-sorbitol + NADP+ [Greenberg 2005]; D-mannitol + NADP+ <=> D-mannose + NADPH + H+ [Cai 2012]; D-xylitol + NADP+ <=> D-xylose + NADPH + H+ [Cai 2012]; development of a substrate-coupled biocatalytic process driven by NADPH-dependent sorbose reductase for the asymmetric reduction of ethyl 4-chloro-3-oxobutanoate, overview. Ethyl 4-chloro-3-oxobutanoate is reduced to (S)-4-chloro-3-hydroxybutanoate, while NADPH is regenerated by the enzyme via oxidation of sorbitol, mannitol, or xylitol in crude extract of recombinant Escherichia coli cells, overview [Cai 2012]; 4-chloro-3-oxobutanoate + NADPH + H+ -> (S)-4-chloro-3-hydroxybutanoate + NADP+ [Cai 2015]; the enzyme catalyzes the asymmetric reduction of ethyl 4-chloro-3-oxobutanoate, reaction of (S)-specific secondary alcohol dehydrogenase, with an optical purity of 99% (e.e.) and an activity of 6.2 U/mg towards ethyl 4-chloro-3-oxobutanoate [Cai 2015]
Cofactors in Candida albicans: NADPH [Greenberg 2005]; NADPH (dependent on) [Cai 2012]
KM in Candida albicans: 1873 mM for D-fructose (K0.5-value, positive cooperativity) [Greenberg 2005]; 3953 mM for L-sorbose (pH 7.5, 25°C) [Greenberg 2005]
kcat in Candida albicans: 154 s-1 for D-fructose (pH 7.5, 25°C, positive cooperativity) [Greenberg 2005]; 782 s-1 for L-sorbose (pH 7.5, 25°C, Michaelis-Menten kinetics) [Greenberg 2005]
Specific activity in Candida albicans: 2.93 µmol/min/mg (substrate D-sorbitol, pH 6.2, 25°C) [Greenberg 2005]; 33.1 µmol/min/mg (substrate D-fructose, pH 6.2, 25°C) [Greenberg 2005]; 145 µmol/min/mg (substrate L-sorbose, pH 6.2, 25°C) [Greenberg 2005]
Subunits in Candida albicans: tetramer (4 * 31000, SDS-PAGE and calculated) [Greenberg 2005]
Molecular weight in Candida albicans: 31000 Da (4 * 31000, SDS-PAGE and calculated) [Greenberg 2005]; 124000 Da (MALDI-TOF) [Greenberg 2005]
pH optimum in Candida albicans: 6.2 [Greenberg 2005]; 6.2 (assay at) [Cai 2012]
Temperature optimum in Candida albicans: 30 °C (assay at) [Cai 2012]
pI in Candida albicans: 4.8 (isoelectric focusing and calculated) [Greenberg 2005]
Thermal stability in Candida albicans: 65 °C (2 min, more than 90% inactivation) [Greenberg 2005]
Cloning in Candida albicans: expression in Escherichia coli strain Rosseta (DE3) [Cai 2012]; expressed in Escherichia coli Rosetta (DE3) cells [Cai 2015]
Purification in Candida albicans: recombinant enzyme with FLAG-tag [Greenberg 2005]
Application in Candida albicans: synthesis (usage of a substrate-coupled biocatalytic process driven by an NADPH-dependent sorbose reductase from Candida albicans for the asymmetric reduction of ethyl 4-chloro-3-oxobutanoate) [Cai 2012]
Names used in Candida albicans: NADPH-dependent sorbose reductase [Cai 2012, Cai 2015]; SOU1 [Cai 2012, Cai 2015]

Protein in Gluconobacter frateurii: genes sldSLC and sboA [Soemphol 2007]; sboA (A4PB64) [Kubota 2009]
Natural substrates and products in Gluconobacter frateurii: D-glucitol + NADP+ <=> D-sorbose + NADPH + H+ [Soemphol 2007]; D-glucitol + NADP+ <=> L-sorbose + NADPH + H+ [Soemphol 2007]
Substrates and products in Gluconobacter frateurii: L-sorbose + NADPH + H+ -> L-sorbitol + NADP+ [Kubota 2009]
Cofactors in Gluconobacter frateurii: FAD (dependent on) [Soemphol 2007]; NADP+ (dependent on) [Soemphol 2007]; NADPH (dependent on) [Soemphol 2007]; NADPH [Kubota 2009]
Localisation in Gluconobacter frateurii: cytoplasm [Soemphol 2007]; membrane [Soemphol 2007]
Source tissue in Gluconobacter frateurii: SboA is required for effective growth on D- or L-sorbose, the organism also grows on glycerol [Soemphol 2007]
Variants in Gluconobacter frateurii: construction of disruption mutants, a mutant defective in sboA shows significantly reduced growth on L-sorbose, while a sboR mutant grows on L-sorbose even better than the wild-type strain with higher NADPH-SR activity in cytoplasm fractions [Soemphol 2007]
Subunits in Gluconobacter frateurii: trimer (3 * 29000, recombinant SboA, SDS-PAGE, 3 * 28320, SboA, sequence calculation) [Soemphol 2007]
Molecular weight in Gluconobacter frateurii: 28320 Da (3 * 29000, recombinant SboA, SDS-PAGE, 3 * 28320, SboA, sequence calculation) [Soemphol 2007]; 29000 Da (3 * 29000, recombinant SboA, SDS-PAGE, 3 * 28320, SboA, sequence calculation) [Soemphol 2007]; 87000 Da (recombinant SboA, gel filtration) [Soemphol 2007]
pH optimum in Gluconobacter frateurii: 6-7 (oxidation of L-sorbitol) [Soemphol 2007]; 9 (reduction reaction, assay at) [Soemphol 2007]; 10 (oxidation of D-sorbitol) [Soemphol 2007]
pI in Gluconobacter frateurii: 5.72 (SboA, sequence calculation) [Soemphol 2007]
Crystal structure in Gluconobacter frateurii: in complex with L-sorbose or NADPH using the sitting-drop vapour-diffusion method, at 20°C, to 2.38 and 1.90 A resolution, respectively. Crystal of the L-sorbose reductase-L-sorbose complex belongs to space group C2221, with unit-cell parameters a=124.2, b=124.1, c=60.8 A. The crystal of the L-sorbose reductase-NADPH complex belongs to space group P21, with unit-cell parameters a=124.3, b=61.0, c=124.5A, beta= 89.99°. The crystals contain two and eight molecules, respectively, in the asymmetric unit [Kubota 2009]
Cloning in Gluconobacter frateurii: genes sldSLC and sboA, DNA and amino acid sequence determination and analysis, genetic organization, a putational transcription regulator encoded by gene sboR is located upstream, sboRA comprises an operon, expression of wild-type and mutant enzymes in Escherichia coli strain BL21(DE3) [Soemphol 2007]; into the HindIII/NotI site of pET-28a(+) plasmid, expression construct is designed to overexpress only L-sorbose reductase protein (residues 1-263), overexpressed in Escherichia coli BL21 (DE3) cells [Kubota 2009]
Purification in Gluconobacter frateurii: by sonication, centrifugation and gel filtration [Kubota 2009]
Names used in Gluconobacter frateurii: FAD-dependent D-sorbitol dehydrogenase [Soemphol 2007]; flavin adenine dinucleotide-dependent D-sorbitol dehydrogenase [Soemphol 2007]; NADPH-dependent L-sorbose reductase [Soemphol 2007]; NADPH-SR [Soemphol 2007]; SboA [Soemphol 2007]; SLDH [Soemphol 2007]; L-sorbose reductase [Kubota 2009]

Protein in Gluconobacter oxydans N44-1: studied in [Sugisawa 1991]
Substrates and products in Gluconobacter oxydans N44-1: 5-keto-D-fructose + NADPH <=> ? + NADP+ (86.8% of the rate with L-sorbose) [Sugisawa 1991]; D-fructose + NADPH -> D-mannitol + NADP+ [Sugisawa 1991]; D-mannitol + NADP+ <=> L-fructose + NADPH + H+ (134% of the rate with L-sorbose) [Sugisawa 1991]; D-sorbitol + NADP+ <=> L-sorbose + NADPH + H+ (134% of the rate with L-sorbose) [Sugisawa 1991]; erythritol + NADP+ <=> ? + NADPH (65.3% of the rate with L-sorbose) [Sugisawa 1991]

Protein in Gluconobacter oxydans IFO 3294: studied in [Adachi 1999]
Substrates and products in Gluconobacter oxydans IFO 3294: D-sorbitol + NADP+ <=> L-sorbose + NADPH + H+ [Adachi 1999]; L-sorbose + NADPH + H+ <=> D-sorbitol + NADP+ [Adachi 1999]; highly specific for D-sorbitol and L-sorbose. Reaction rate in L-sorbose reduction highly predominates over L-sorbitol oxidation over a wide pH range [Adachi 1999]

Protein in Gluconobacter frateurii THD32: genes sldSLC and sboA [Soemphol 2007]
Natural substrates and products in Gluconobacter frateurii THD32: D-glucitol + NADP+ <=> D-sorbose + NADPH + H+ [Soemphol 2007]; D-glucitol + NADP+ <=> L-sorbose + NADPH + H+ [Soemphol 2007]

Protein in Candida albicans ATCC MYA-2876: SOU1 (P87219) [Cai 2015]
Substrates and products in Candida albicans ATCC MYA-2876: the enzyme catalyzes the asymmetric reduction of ethyl 4-chloro-3-oxobutanoate, reaction of (S)-specific secondary alcohol dehydrogenase, with an optical purity of 99% (e.e.) and an activity of 6.2 U/mg towards ethyl 4-chloro-3-oxobutanoate [Cai 2015]

Protein in Gluconobacter oxydans IFO 3291: studied in [Shinjoh 2002]

References:
[Sugisawa 1991] Sugisawa, T.; Hoshino, T.; Fujiwara, A. Purification and properties of NADPH-linked L-sorbose reductase from Gluconobacter melanogenus N44-1 (1991), Agric. Biol. Chem., 55, 2043-2049.
[Adachi 1999] Adachi, O.; Ano, Y.; Moonmangmee, D.; Shinagawa, E.; Toyama, H.; Theeragool, G.; Lotong, N.; Matsushita, K. Crystallization and properties of NADPH-dependent L-sorbose reductase from Gluconobacter melanogenus IFO 3294 (1999), Biosci. Biotechnol. Biochem., 63, 2137-2143.
[Shinjoh 2002] Shinjoh, M.; Tazoe, M.; Hoshino, T. NADPH-dependent L-sorbose reductase is responsible for L-sorbose assimilation in Gluconobacter suboxydans IFO 3291 (2002), J. Bacteriol., 184, 861-863.
[Greenberg 2005] Greenberg, J.R.; Price, N.P.; Oliver, R.P.; Sherman, F.; Rustchenko, E. Candida albicans SOU1 encodes a sorbose reductase required for L-sorbose utilization (2005), Yeast, 22, 957-969.
[Soemphol 2007] Soemphol, W.; Toyama, H.; Moonmangmee, D.; Adachi, O.; Matsushita, K. L-sorbose reductase and its transcriptional regulator involved in L-sorbose utilization of Gluconobacter frateurii (2007), J. Bacteriol., 189, 4800-4808.
[Kubota 2009] Kubota, K.; Nagata, K.; Miyazono, K.; Toyama, H.; Matsushita, K.; Tanokura, M. Purification, crystallization and preliminary X-ray analysis of L-sorbose reductase from Gluconobacter frateurii complexed with L-sorbose or NADPH (2009), Acta Crystallogr. Sect. F, 65, 562-564.
[Cai 2012] Cai, P.; An, M.; Xu, L.; Xu, S.; Hao, N.; Li, Y.; Guo, K.; Yan, M. Development of a substrate-coupled biocatalytic process driven by an NADPH-dependent sorbose reductase from Candida albicans for the asymmetric reduction of ethyl 4-chloro-3-oxobutanoate (2012), Biotechnol. Lett., 34, 2223-2227.
[Cai 2015] Cai, P.; An, M.; Xu, S.; Yan, M.; Hao, N.; Li, Y.; Xu, L. Asymmetric synthesis of (S)-4-chloro-3-hydroxybutanoate by sorbose reductase from Candida albicans with two co-existing recombinant Escherichia coli strains (2015), Biosci. Biotechnol. Biochem., 79, 1090-1093.